MPP3
Mus musculus, MetaMarkers

Tissue: bone marrow

Top markers by recurrence across datasets (200):
F13a1, Ms4a6c, Fabp5, Lgals1, Ctsc, Emb, Psat1, Ccl9, Ctsg, Tmem97, Lman1, Tifab, Gorasp2, Atic, Glipr1, BC035044, Nolc1, Sdf2l1, Rexo2, Txndc5, Itm2c, Ap3s1, Uck2, Syce2, Srm,
Rcc1, Gspt1, Lrrc59, Ipo5, Spcs3, Fen1, Gar1, Sell, Stt3a, Idh1, Magt1, Edem1, Idh3a, Pmf1, Pclaf, Fam117a, Stt3b, Gusb, Csgalnact2, Lyar, Fcgr3, Tomm70a, Nasp, Dnajb11, Dnajc2,
Cebpa, Ciao2a, Ly86, Slpi, Fh1, Sms, Mtch2, Nudcd2, Mad2l1, Dnmt1, Atp2a2, Cenpw, Anxa6, Sec31a, Dars1, Farsb, B4galnt1, Tmem33, Mogs, Mapkapk3, Got2, Tcof1, Ssr1, Nip7, Ifrd2,
Gsto1, Pes1, Eif2s1, Idh2, Naa50, Ddx39a, Tmem229b, Magoh, Arhgap17, Tent5a, Irf8, Strap, Nt5dc2, Ccr2, Shmt2, Cd93, Snrpa1, Idh3g, Cse1l, Psmd12, Cd53, Psmd1, Dnajc10, Tfg, Eif1ad,
Nup107, Sdhd, Ola1, Nop56, Cacybp, Edem2, Npm3, Nme2, Abce1, Ppid, Cst7, Ccna2, Ssr3, Elp2, Canx, Erp44, Dhx9, Trap1, Psmb4, Syncrip, M6pr, Bola3, Exosc8, Eny2, Ube2a,
Rrs1, Clns1a, Nsun2, Cnot1, C1qbp, Ppa1, Ass1, Slc25a39, Ddost, Cks1b, Pycard, Ssbp1, Gart, Mcfd2, Pno1, Bid, Fes, Dtymk, Oat, Cks2, Gng12, Vrk1, Usp14, Chchd1, Parl,
Rbm17, Azin1, Acot7, Tk1, Ivns1abp, Mcm4, Prpf38a, Creg1, Srp72, Mrpl12, Txn2, Imp3, Iars1, Kars1, Usp50, Wdr18, Racgap1, Jpt2, Mrpl20, Bub1b, Lbr, Prelid3b, Acat1, Septin2, Tomm40,
Slc39a7, Morf4l2, Atp1b3, Atf4, Tmem167, Birc5, Mthfd1l, Sec13, Tmpo, Ostc, Snrpb2, Rab44, Ruvbl2, Mtpn, Mospd3, Cbx5, Aurkb, Etfa, Immt, Anxa3, Rrm1, Ppp1r14b, Phf5a, Ash2l, Brd7
